EVI5L: innate immunity interactions
Curated in InnateDB. Organism: Homo sapiens.

- Phosphorylation of EVI5L by SRPK2 (phosphorylation reaction; SRPK2 as enzyme, EVI5L as enzyme target). protein kinase assay, PMID 23602568